SPTBN4 (Homo sapiens): relations recorded in Comparative Toxicogenomics Database
This database curates links between chemicals and genes. Its gene-to-gene pairs are inferred by rule, often only because both genes are linked to the same chemical, so the cited papers may not show a direct effect.

SPTBN4 is affected by 4,4'-sulfonyldiphenol [PMID 31601247]; Arsenic Trioxide [PMID 20458559]; BKM120 [PMID 36139627]; CGP 52608 [PMID 28238834]; aflatoxin B1 [PMID 30157460]; aristolochic acid A [PMID 33212167]; benzo[a]pyrene [PMID 27901495, 30157460]; bisphenol A [PMID 31601247]; cisplatin [PMID 27392435]; diazinon [PMID 22964155]; ethylparaben [PMID 37690743]; fulvestrant [PMID 31601247]; lead(0) [PMID 28903495]; niclosamide [PMID 36318118]; silicon dioxide [PMID 25895662]; sodium arsenite [PMID 34032870]; sotorasib [PMID 36139627]; trametinib [PMID 36139627].
SPTBN4 is in a complex with RORA.